Relations of Homo sapiens LONRF2 in Comparative Toxicogenomics Database, through Pathway Commons
This database curates links between chemicals and genes. Its gene-to-gene pairs are inferred by rule, often only because both genes are linked to the same chemical, so the cited papers may not show a direct effect.

LONRF2 has its expression controlled by EGF [PMID 24758408]; INS [PMID 28628672].
LONRF2 is affected by 17beta-estradiol [PMID 23019147, 24758408, 31614463, 36828454]; 2,3,7,8-tetrachlorodibenzodioxine [PMID 20106945]; 3-isobutyl-1-methyl-7H-xanthine [PMID 28628672]; 4,4'-sulfonyldiphenol [PMID 28628672]; CGP 52608 [PMID 28238834]; aflatoxin B1 [PMID 27153756, 30157460]; all-trans-retinoic acid [PMID 23724009]; benzo[a]pyrene [PMID 27901495]; benzo[e]pyrene [PMID 30157460]; bisphenol A [PMID 29097150, 31601247, 36828454]; butanal [PMID 26079696]; cisplatin [PMID 27392435]; cyclosporin A [PMID 20106945, 27989131]; dexamethasone [PMID 28628672]; doxorubicin [PMID 29803840]; fulvestrant [PMID 31601247]; indometacin [PMID 28628672]; lead(0) [PMID 19921347, 28903495]; methapyrilene [PMID 30157460]; nickel atom [PMID 24768652, 25583101]; paracetamol [PMID 29067470]; sodium arsenite [PMID 29301061]; torcetrapib [PMID 23228038]; trichostatin A [PMID 26705709]; triclosan [PMID 30510588].
LONRF2 is affected by valproic acid [PMID 24935251, 25979313, 29154799]; vorinostat [PMID 27188386]; zearalenone [PMID 36828454].
LONRF2 is in a complex with RORA.